Olfr77 (MGI:MGI:2153206)
GO-CAM causal activity model. Organism: Mus musculus.

Annotated activities:
- Or7d10 acts causally upstream of or within G protein-coupled receptor signaling pathway [PMID 14611657]
- Or7d10 acts causally upstream of or within sensory perception of smell [PMID 9733924]
- Or7d10 has olfactory receptor activity [PMID 14611657]
Other statements:
- Or7d10 (located in membrane) [PMID 14611657]